Disease: Respiratory syncytial virus infection
KEGG disease H00401
Also called: RSV infection
Category: Viral infectious disease

Respiratory syncytial virus (RSV) of the Paramyxoviridae family is a major cause of acute lower respiratory tract illness in infants and young children. It affects the elderly and immunocompromised individuals as well. Although RSV was discovered half a century ago, no effective treatment for the infection exists.

## Pathogens
* Human respiratory syncytial virus

## Drugs
* Ribavirin
* Palivizumab
* Nirsevimab
* Respiratory syncytial virus vaccine
* Clesrovimab

## Classification
* Human diseases in ICD-11 classification > 12 Diseases of the respiratory system > Lung infections > CA40  Pneumonia
* Human diseases in ICD-11 classification > 12 Diseases of the respiratory system > Lung infections > CA41  Acute bronchiolitis
* Human diseases in ICD-11 classification > 12 Diseases of the respiratory system > Lung infections > CA42  Acute bronchitis
* Genome-based classification of infectious diseases > Viral infections > Infections caused by -ssRNA viruses
* Infectious diseases by law in Japan [br08406.html]

## Cross-references
* ICD-11: CA40.11 CA41.0 CA42.2
* MeSH: D018357
* MedlinePlus: 001564

## References
* Krilov LR. Respiratory syncytial virus disease: update on treatment and prevention. Expert Rev Anti Infect Ther 9:27-32 (2011) doi:10.1586/eri.10.140
* Collins PL and Melero JA. Progress in understanding and controlling respiratory syncytial virus: still crazy after all these years. Virus Res 162:80-99 (2011) doi:10.1016/j.virusres.2011.09.020
* Chang J. Current progress on development of respiratory syncytial virus vaccine. BMB Rep 44:232-7 (2011) doi:10.5483/BMBRep.2011.44.4.232
